Reaction: 4alpha-hydroxymethyl-4beta-methyl-5alpha-cholest-7-en-3beta-ol + H(+) + O2 + NADPH = NADP(+) + 3beta-hydroxy-4beta-methyl-5alpha-cholest-7-ene-4alpha-carbaldehyde + 2 H2O
Mass and charge balanced.
Compounds:
- 4alpha-hydroxymethyl-4beta-methyl-5alpha-cholest-7-en-3beta-ol (MNXM1370954; chebi:146140), C29H50O2, charge 0, SMILES CC(C)CCC[C@@H](C)[C@H]1CC[C@H]2C3=CC[C@H]4[C@](C)(CO)[C@@H](O)CC[C@]4(C)[C@H]3CC[C@]12C
- H(+) (MNXM1; mnx:PROTON), H, charge 1, SMILES [H+]
- O2 (MNXM735438; chebi:15379), O2, charge 0, SMILES O=O
- NADPH (MNXM738702; chebi:57783), C21H26N7O17P3, charge -4, SMILES NC(=O)C1=CN([C@@H]2O[C@H](COP(=O)([O-])OP(=O)([O-])OC[C@H]3O[C@@H](N4C=NC5=C4N=CN=C5N)[C@H](OP(=O)([O-])[O-])[C@@H]3O)[C@@H](O)[C@H]2O)C=CC1
- NADP(+) (MNXM5; chebi:58349), C21H25N7O17P3, charge -3, SMILES NC(=O)C1=CC=C[N+]([C@@H]2O[C@H](COP(=O)([O-])OP(=O)([O-])OC[C@H]3O[C@@H](N4C=NC5=C4N=CN=C5N)[C@H](OP(=O)([O-])[O-])[C@@H]3O)[C@@H](O)[C@H]2O)=C1
- 3beta-hydroxy-4beta-methyl-5alpha-cholest-7-ene-4alpha-carbaldehyde (MNXM726155; chebi:16286), C29H48O2, charge 0, SMILES CC(C)CCC[C@@H](C)[C@H]1CC[C@H]2C3=CC[C@H]4[C@](C)(C=O)[C@@H](O)CC[C@]4(C)[C@H]3CC[C@]12C
- H2O (WATER; mnx:WATER), H2O, charge 0, SMILES [H]O[H]

The same reaction in each source database:
- ModelSEED: NADPH + O2 + H+ + 4beta-Hydroxymethyl-4alpha-methyl-5alpha-cholest-7-en-3beta-ol = 2 H2O + NADP + 3beta-Hydroxy-4beta-methyl-5alpha-cholest-7-ene-4alpha-carbaldehyde

Names: 4,4-dimethyl-5a-cholest-7-en-3b-ol,hydrogen-donor:oxygen oxidoreductase (hydroxylating); 4,4-dimethyl-5alpha-cholest-7-en-3beta-ol,NAD(P)H:oxygen oxidoreductase (hydroxylating); 4,4-dimethyl-5alpha-cholest-7-en-3beta-ol,hydrogen-donor:oxygen oxidoreductase (hydroxylating); 4-methylsterol oxidase; R05737; methylsterol hydroxylase; methylsterol monooxygenase
EC numbers: 1.14.13.72 (Transferred entry: 1.14.18.9)
Source identifiers: ModelSEED rxn04002
MetaNetX MNXR109793
